MetaCyc pathway: lawsone biosynthesis

1 reaction in ModelSEED biochemistry, ordered through shared intermediates.

1. rxn25374 | RXN-9103.c | 1-4-Dihydroxy-2-naphthoate <=> Lawsone

Classes: Quinone Secondary Metabolite Biosynthesis; Phenylpropanoid Derivative Biosynthesis; Secondary Metabolite Biosynthesis